Pyroptosis: A Developing Foreland of Ovarian Cancer Treatment
Pyroptosis: A Developing Foreland of Ovarian Cancer Treatment. Tianyi Liu, et al. Front Oncol. 2022;12:828303. PMC8858844, F1

Four prestigious pathways indicated in mechanisms of pyroptosis. Of note is that the canonical pathway is composed of inflammasomes, caspase-1, and GSDMD. Moreover, the inflammasome complex consists of PRRs (NLRP1, NLRP3, NLRC4, and AIM2), procaspase-1, and ASC, with the last one being dispensable in NLRC4 inflammasome. Different PRRs constitute corresponding types of inflammasomes and recognize different types of PAMPs or DAMPs. After recognition of PAMPs or DAMPs, the assembled inflammasomes activate caspase-1, thus cleaving GSDMD. The gasdermin pore formed by N-terminus of GSDMD results in pyroptosis characterized by outlet for IL-1β and IL-18, influx of sodium with water, swelling of cells, and finally osmotic lysis. In the non-canonical pathway, LPS derived from gram-negative bacteria could trigger pyroptosis through activating caspase-4, -5, and -11 to cleave GSDMD. Besides, the activated caspase-11 could also inspire the activation of the NLRP3 inflammasome. As for the caspase 3/8-dependent pathway, activated RIPK1 by inhibition of TAK1 helps caspase-8 to cut GSDMD and to mediate pyroptosis while the activated caspase-3 by chemotherapeutic drugs could split GSDME, leading to pyroptosis as well. In the granzyme A/B-dependent pathway, Gzm B released by CAR T cells could induce GSDME-modulated pyroptosis by both direct cleavage of GSDME and indirect cleavage of GSDME via activation of caspase-3, while cytotoxic lymphocyte-released Gzm A cleaves GSDMB to induce pyroptosis.

Automatic matches of the figure's words to Homo sapiens gene names (unchecked): AIM2, NLRC4, NLRP3, GSDMD, GSDMB, GSDME, GZMB, GZMA
